Regulated entity: EPHA5
Type: protein
Organism: Homo sapiens
Identifier: P54756
Protein name: Ephrin type-A receptor 5

Curated causal relations that act on it:
- EFNA1 (Ephrin-A1) up-regulates EPHA5 by binding.
  Evidence (PMID 9576626; Homo sapiens): Ephrin-a1 binds and activates the tyrosine kinase activity of eph-a2, and has a dissociation constant of 20_30 nm. ephrin-a1 interacts with all the other epha subclass receptors as well, although with different affinity
- EFNA2 (Ephrin-A2) up-regulates EPHA5 by binding.
  Evidence (PMID 10072375; Homo sapiens): Ephrin-a ligands (named ephrin-a1_ephrin-a5) are anchored in the plasma membrane through a gpi-linkage, and each can bind any of the epha subclass of receptors (epha1_epha8)
- EFNA3 (Ephrin-A3) up-regulates EPHA5 by binding.
  Evidence (PMID 9330863; Homo sapiens): Receptors of the epha group preferentially interact with glycosylphosphatidylinositol (gpi)-linked ligands (of the ephrin-a subclass, which comprises five ligands), while receptors of the ephb group preferentially interact with transmembrane ligands (of the ephrin-b subclass, which comprises three ligands) (table 1). In either case, binding of a ligand results in eph receptor autophosphorylation on tyrosine residues and activation of the kinase activity of the eph receptor
- EFNA4 (Ephrin-A4) up-regulates EPHA5 by binding.
  Evidence (PMID 9330863; Homo sapiens): Receptors of the epha group preferentially interact with glycosylphosphatidylinositol (gpi)-linked ligands (of the ephrin-a subclass, which comprises five ligands), while receptors of the ephb group preferentially interact with transmembrane ligands (of the ephrin-b subclass, which comprises three ligands) (table 1). In either case, binding of a ligand results in eph receptor autophosphorylation on tyrosine residues and activation of the kinase activity of the eph receptor
- EFNA5 (Ephrin-A5) up-regulates EPHA5 by binding.
  Evidence (PMID 9330863; Homo sapiens): Receptors of the epha group preferentially interact with glycosylphosphatidylinositol (gpi)-linked ligands (of the ephrin-a subclass, which comprises five ligands), while receptors of the ephb group preferentially interact with transmembrane ligands (of the ephrin-b subclass, which comprises three ligands) (table 1). In either case, binding of a ligand results in eph receptor autophosphorylation on tyrosine residues and activation of the kinase activity of the eph receptor
- NFIA (Nuclear factor 1 A-type) up-regulates the quantity of EPHA5 by transcriptional regulation.
  Evidence (PMID 31838646; Mus musculus): For example, within the NFI targetome, we identified 6 collagen genes, 13 genes encoding potassium channel or glutamate receptor subunits and a range of factors related to axon guidance (e.g. Slit1, Robo1, Epha4, Epha5, Epha8)
- NFIB (Nuclear factor 1 B-type) up-regulates the quantity of EPHA5 by transcriptional regulation.
  Evidence (PMID 31838646; Mus musculus): For example, within the NFI targetome, we identified 6 collagen genes, 13 genes encoding potassium channel or glutamate receptor subunits and a range of factors related to axon guidance (e.g. Slit1, Robo1, Epha4, Epha5, Epha8)
- NFIX (Nuclear factor 1 X-type) up-regulates the quantity of EPHA5 by transcriptional regulation.
  Evidence (PMID 31838646; Mus musculus): For example, within the NFI targetome, we identified 6 collagen genes, 13 genes encoding potassium channel or glutamate receptor subunits and a range of factors related to axon guidance (e.g. Slit1, Robo1, Epha4, Epha5, Epha8)